Endoplasmic reticulum aminopeptidase 1
Class: enzyme
Family: M1: Aminopeptidase N
Genes: human ERAP1; mouse Erap1; rat Erap1

Ligands:
1. compound 17 [PMID: 23916253] (inhibitor, inhibition; pIC50 5.6; human; PMID 23916253)
2. compound 2g [PMID: 27390066] (inhibitor, inhibition, non-selective; pKi 6.3; human; PMID 27390066)
3. compound 3v [PMID: 27390066] (inhibitor, inhibition; pKi 3.6; human; PMID 27390066)